1-(4-dimethylaminomethylphenyl)-8,9-dihydro-7H-2,7,9a-benzo(cd)azulen-6-one
Mus musculus, Comparative Toxicogenomics Database, MeSH C479234

Interactions in context:
- 1-(4-dimethylaminomethylphenyl)-8,9-dihydro-7H-2,7,9a-benzo(cd)azulen-6-one inhibits the reaction [Resveratrol promotes the reaction [PARP1 protein binds to YARS1 protein]] (PMID 25533949)
- 1-(4-dimethylaminomethylphenyl)-8,9-dihydro-7H-2,7,9a-benzo(cd)azulen-6-one inhibits the reaction [Resveratrol results in increased acetylation of TP53 protein] (PMID 25533949)
